Candidate Homo sapiens genes, from OCR of the figure and alias matching: METTL3, CD4, METTL14, MICE, RAG2, FOXP3, CISH, ALKBH5, SOCS2, SOCS1, SOCS3, TCF7, PC, IGF2BP2, IGF2BP3, IGF2BP1, CXCL10, ICOS, CXCR5, BCL6, GC, YTHDF1, PREB, TIPE2

Caption: m6A-modifiers in regulating the immunological function of T-cell subsets. ACD4+T-cells in homeostasis (Colitis): CD4+T-cells expressing Mettl-3 facilitates T-cell proliferation & differentiation into effector populations causing colitis to develop. However, inhibiting Mettl-3 (Mettl-3f/fCD4-CRE) prevents colitis by keeping the cell under naïve state, implicating its therapeutic role by maintaining CD4+T-cell homeostasis. BCD4+T-cells in T-reg differentiation (Colitis): Mettl14-deficiency (Mettl-14f/fCD4-CRE) in CD4+T-cells facilitates the differentiation of dysfunctional T-reg cells, resulting in spontaneous colitis. However, Mettl14-mediated m6A modification control colitis by improving T-reg suppressive function by targeting Th-17 cytokines. CMettl-3 in CD4+T-cell activation (SLE): Mettl-3 is drastically reduced in CD4+T-cells resulting in increased CD4+T-cell activation and impaired T-reg suppressive function causing SLE to develop. However, CD4+T-cell expressing Mettl-3 reduced SLE by lowering CD4+T-cell activation via m6A-mediated stabilization of Foxp3 mRNA. DCD4+T-cells in transplantation (allograft prevention): The major cause of allograft rejection is hyperactivation of CD4+T-cells effector program by upregulated expression of Mettl-3. However, pharmacological inhibition of Mettl-3 (STM2457) prevents allograft rejection by reducing the effector function of CD4+T-cells. ECD4+T-cells in autoimmunity (EAE model): m6A-eraser enzyme ‘ALKBH5′ is highly up-regulated in CD4+T-cells making it pathogenic resulting in increased autoimmune disease. However, specific deletion of ALKBH5 in CD4+T-cells (ALKBH5f/fCD4-CRE) reduces pathogenicity and decreased autoimmune response. FCD4+Foxp3+T-regs in Islets transplantation (diabetes): Mettl14-deficiency (Foxp3 Mettl-14f/+cKO) facilitates the proliferation of dysfunctional T-reg population resulting in allograft rejection. However, Mettl14-mediated m6A modification prolong islets survival by improving T-reg suppressive function by targeting SOCS1-3 family of proteins. GCD8+T-cells in anti-tumor immunity (therapeutic model): Mettl3-expressing CD8+T-cells showed impaired effector function. However, the pharmacological inhibition of Mettl-3 (STM3006, STM2457) promotes dsRNA formation and boost interferon signalling resulting in increased anti-tumor activity of CD8+T-cells. Moreover, it improved the efficacy of anti-PD1 therapy in dual therapeutic approach. A phase-I clinical trial (NCT05584111) targeting Mettl-3 by STC-15 is scheduled against advanced malignancies by STORM therapeutics. HTFH cells in (humoral immunity): Mettl3-deficiency (Mettl-3f/f CD4-CRE) impair TFH-cells differentiation program resulting in decreased immune protection. However, Mettl3-engineered cells (retroviral overexpression) increased TFH-cell differentiation program resulting in improved immune protection by stabilizing Tcf7. IB-cells in (B-cell development, GC response): Mettl14-deficiency (Mettl-14f/fCD19-CRE) impair B-cell development and GC response. However, Mettl14-mediated m6A modification mediates B-cell transition and improves GC response via YTHDF2-dependent and Myc-independent pathways
Paper: Targeting intracellular mRNA m6A-modifiers in advancing immunotherapeutics. Sunil Kumar, et al. J Adv Res. 2026 Mar;81(NA). PMC12957821, F2
Pathway figure: m6A-modifiers in regulating the immunological function of T-cell subsets
